One subsystem of iECED1_1282, a genome-scale metabolic model of Escherichia coli ED1a: 3 reactions and 5 genes.

reaction | equation | compartment | EC | gene rule | PMID
D Galactosamine transport via PEPPyr  periplasm | D Galactosamine [periplasm] + Phosphoenolpyruvate [cytosol] -> D Galactosamine 6 phosphate [cytosol] + Pyruvate [cytosol] | several | - | ECED1_3798 and agaB and agaC and agaD | -
N Acetyl D Galactosamine 6 phosphate isomerase | D Galactosamine 6 phosphate + H2O -> Ammonium + D-Tagatose 6-phosphate | cytosol | 5.3.1.- | agaI | -
D Galactosamine 6 phosphate isomerase | N Acetyl D galactosamine 6 phosphate + H2O -> D Galactosamine 6 phosphate + Ammonium | cytosol | - | agaI | -

Subsystem: Alternate Carbon source